# Glycogen synthase kinase 3 family
Organism: Homo sapiens
Source: HGNC, mainclass

Members (2):
- GSK3A, GSK3B